16 alpha-iodoestradiol
Homo sapiens, Comparative Toxicogenomics Database, MeSH C024871

16 alpha-iodoestradiol binds to protein:
- ESR1 (PMID 9048584)

Interactions in context:
- 2-hydroxyestradiol inhibits the reaction [16 alpha-iodoestradiol binds to ESR1 protein] (PMID 9048584)
- 4-hydroxyestradiol inhibits the reaction [16 alpha-iodoestradiol binds to ESR1 protein] (PMID 9048584)
- afimoxifene inhibits the reaction [16 alpha-iodoestradiol binds to ESR1 protein] (PMID 9048584)
- Androstenediol inhibits the reaction [16 alpha-iodoestradiol binds to ESR1 protein] (PMID 9048584)
- Clomiphene inhibits the reaction [16 alpha-iodoestradiol binds to ESR1 protein] (PMID 9048584)
- Coumestrol inhibits the reaction [16 alpha-iodoestradiol binds to ESR1 protein] (PMID 9048584)
- Dienestrol inhibits the reaction [16 alpha-iodoestradiol binds to ESR1 protein] (PMID 9048584)
- Diethylstilbestrol inhibits the reaction [16 alpha-iodoestradiol binds to ESR1 protein] (PMID 9048584)
- Estradiol inhibits the reaction [16 alpha-iodoestradiol binds to ESR1 protein] (PMID 9048584)
- Estriol inhibits the reaction [16 alpha-iodoestradiol binds to ESR1 protein] (PMID 9048584)
- Estrone inhibits the reaction [16 alpha-iodoestradiol binds to ESR1 protein] (PMID 9048584)
- Fulvestrant inhibits the reaction [16 alpha-iodoestradiol binds to ESR1 protein] (PMID 9048584)
- Genistein inhibits the reaction [16 alpha-iodoestradiol binds to ESR1 protein] (PMID 9048584)
- Hexestrol inhibits the reaction [16 alpha-iodoestradiol binds to ESR1 protein] (PMID 9048584)
- moxestrol inhibits the reaction [16 alpha-iodoestradiol binds to ESR1 protein] (PMID 9048584)
- Nafoxidine inhibits the reaction [16 alpha-iodoestradiol binds to ESR1 protein] (PMID 9048584)
- Tamoxifen inhibits the reaction [16 alpha-iodoestradiol binds to ESR1 protein] (PMID 9048584)
